IL1R 1/2
Organism: Homo sapiens

Ligands in cell-cell communication lists:
interleukin 1, alpha (IL1A): listed by Kirouac 2010